TRAF6 regulation by arginine methylation
Dynamic Arginine Methylation of Tumor Necrosis Factor (TNF) Receptor-associated Factor 6 Regulates Toll-like Receptor Signaling. Irina Tikhanovich, et al. J Biol Chem. 2015 Sep 4;290(36):22236-22249. PMC4571974, F9

A model of TRAF6 regulation by arginine methylation. In the basal state TRAF6 is associated with PRMT1, methylated, and inactive (State 1). TLR ligands activate TRAF6 and induce PRMT1 degradation. Reduction of PRMT1 levels allows JMJD6 to demethylate TRAF6 and results in the transition to a fully active form (State 2) leading to maximal NF-κB activation. The NF-κB-driven accumulation of inhibitory molecules, such as IRAK-3, eventually produces feedback inhibition reducing pathway activation. This allows the re-accumulation of PRMT1. Restoration of the PRMT1/JMJD6 ratio results in the re-methylation of TRAF6 and the return to the basal, inactive state.

Text mining of the figure suggests these Homo sapiens genes: PRMT1, TRAF6, JMJD6, IRAK3
